Methylmalonic Acid
Rattus norvegicus, Comparative Toxicogenomics Database, MeSH D008764

Methylmalonic Acid results in increased expression of protein:
- Aif1, Il1b, Il6, Nos2, Tnf (PMID 28223158)

Interactions in context:
- pimagedine inhibits the reaction [Methylmalonic Acid results in increased expression of AIF1 protein] (PMID 28223158)
- pimagedine inhibits the reaction [Methylmalonic Acid results in increased expression of IL1B protein] (PMID 28223158)
- pimagedine inhibits the reaction [Methylmalonic Acid results in increased expression of IL6 protein] (PMID 28223158)
- pimagedine inhibits the reaction [Methylmalonic Acid results in increased expression of NOS2 protein] (PMID 28223158)
- pimagedine inhibits the reaction [Methylmalonic Acid results in increased expression of TNF protein] (PMID 28223158)

Effects on cell and tissue processes:
- Atractyloside inhibits the reaction [Methylmalonic Acid results in increased cell death], in PC12 Cells (PMID 16740260)
- Diazoxide inhibits the reaction [Methylmalonic Acid results in increased cell death], in PC12 Cells (PMID 16740260)
- Diazoxide inhibits the reaction [Methylmalonic Acid results in increased cell death], in Brain (PMID 16740260)
- Methylmalonic Acid results in increased cell death, in PC12 Cells (PMID 16740260)
- Methylmalonic Acid results in increased cell death, in Brain (PMID 16740260)
- Oligomycins inhibits the reaction [Methylmalonic Acid results in increased cell death], in PC12 Cells (PMID 16740260)
- Methylmalonic Acid affects glutathione metabolic process, in Hippocampus (PMID 28223158)
- [Methylmalonic Acid affects glutathione metabolic process] which results in decreased abundance of Glutathione, in Hippocampus (PMID 28223158)
- pimagedine inhibits the reaction [Methylmalonic Acid affects glutathione metabolic process], in Hippocampus (PMID 28223158)
- pimagedine inhibits the reaction [[Methylmalonic Acid affects glutathione metabolic process] which results in decreased abundance of Glutathione], in Hippocampus (PMID 28223158)
- Methylmalonic Acid results in increased lipid oxidation, in Hippocampus (PMID 28223158)
- [Methylmalonic Acid results in increased lipid oxidation] which results in increased abundance of Malondialdehyde, in Hippocampus (PMID 28223158)
- pimagedine inhibits the reaction [Methylmalonic Acid results in increased lipid oxidation], in Hippocampus (PMID 28223158)
- pimagedine inhibits the reaction [[Methylmalonic Acid results in increased lipid oxidation] which results in increased abundance of Malondialdehyde], in Hippocampus (PMID 28223158)
- Methylmalonic Acid results in increased negative regulation of superoxide dismutase activity, in Hippocampus (PMID 28223158)
- pimagedine inhibits the reaction [Methylmalonic Acid results in increased negative regulation of superoxide dismutase activity], in Hippocampus (PMID 28223158)
- Methylmalonic Acid results in increased positive regulation of apoptotic process, in Hippocampus, Neurons (PMID 28223158)
- pimagedine inhibits the reaction [Methylmalonic Acid results in increased positive regulation of apoptotic process], in Hippocampus, Neurons (PMID 28223158)
- Methylmalonic Acid results in increased positive regulation of microglial cell activation, in Hippocampus, Microglia (PMID 28223158)
- pimagedine inhibits the reaction [Methylmalonic Acid results in increased positive regulation of microglial cell activation], in Hippocampus, Microglia (PMID 28223158)
- Methylmalonic Acid results in increased positive regulation of nitric oxide biosynthetic process, in Hippocampus (PMID 28223158)
- pimagedine inhibits the reaction [Methylmalonic Acid results in increased positive regulation of nitric oxide biosynthetic process], in Hippocampus (PMID 28223158)
- Methylmalonic Acid affects regulation of mitochondrial membrane potential, in Mitochondria (PMID 16740260)
